Organism: Mus musculus
Source: TRRUST v2
Content: regulatory links found by sentence-based text mining and checked by hand

Activated targets (3):
- Gnrh1 (gonadotropin releasing hormone 1): PMID 19401468, 22761896
- Tyr (tyrosinase): PMID 12663655
- Tyrp1 (tyrosinase-related protein 1): PMID 12663655

Repressed targets (1):
- Nkx2-2 (NK2 homeobox 2): PMID 15105370

Targets, direction not stated (2):
- Crx (cone-rod homeobox): PMID 16363664
- Fgf15 (fibroblast growth factor 15): PMID 12915315

Transcription factor: Otx2 (orthodenticle homeobox 2)
